trichostatin A (part 5 of 20)
Homo sapiens, Comparative Toxicogenomics Database, MeSH C012589

- [NOG protein co-treated with trichostatin A co-treated with dorsomorphin co-treated with 4-(5-benzo(1,3)dioxol-5-yl-4-pyridin-2-yl-1H-imidazol-2-yl)benzamide] results in increased expression of CDK6 mRNA (PMID 27188386)
- [NOG protein co-treated with trichostatin A co-treated with dorsomorphin co-treated with 4-(5-benzo(1,3)dioxol-5-yl-4-pyridin-2-yl-1H-imidazol-2-yl)benzamide] results in decreased expression of CDK8 mRNA (PMID 27188386)
- [Decitabine co-treated with trichostatin A] affects the expression of CDKN1A mRNA (PMID 17185465)
- [Decitabine co-treated with trichostatin A] results in increased expression of CDKN1A protein (PMID 17185465)
- Etoposide promotes the reaction [trichostatin A results in increased expression of CDKN1A protein] (PMID 25699604)
- Hydroxyurea inhibits the reaction [trichostatin A results in increased expression of CDKN1A protein] (PMID 17653085)
- MIR106B mRNA affects the reaction [trichostatin A affects the expression of CDKN1A protein] (PMID 26559563)
- MIR106B mRNA inhibits the reaction [trichostatin A results in increased expression of CDKN1A mRNA] (PMID 26559563)
- Tretinoin promotes the reaction [trichostatin A results in increased expression of CDKN1A mRNA] (PMID 17431121)
- Tretinoin promotes the reaction [trichostatin A results in increased expression of CDKN1A protein] (PMID 17431121)
- [trichostatin A affects the expression of DNMT3B protein] which affects the expression of CDKN1A mRNA (PMID 18544619)
- [trichostatin A co-treated with Bortezomib] results in increased expression of CDKN1A mRNA (PMID 21345073)
- [trichostatin A co-treated with Bortezomib] results in increased expression of CDKN1A protein (PMID 21345073)
- trichostatin A promotes the reaction [Decitabine results in increased expression of CDKN1A mRNA] (PMID 16043219)
- trichostatin A promotes the reaction [Decitabine results in increased expression of CDKN1A protein] (PMID 18223691)
- trichostatin A promotes the reaction [Etoposide results in increased expression of CDKN1A protein] (PMID 25699604)
- [Decitabine co-treated with trichostatin A] results in increased expression of CDKN1B mRNA (PMID 17185465)
- Tretinoin promotes the reaction [trichostatin A results in increased expression of CDKN1B mRNA] (PMID 17431121)
- Tretinoin promotes the reaction [trichostatin A results in increased expression of CDKN1B protein] (PMID 17431121)
- [trichostatin A affects the expression of DNMT3B protein] which affects the expression of CDKN1B mRNA (PMID 18544619)
- [NOG protein co-treated with trichostatin A co-treated with dorsomorphin co-treated with 4-(5-benzo(1,3)dioxol-5-yl-4-pyridin-2-yl-1H-imidazol-2-yl)benzamide] results in increased expression of CDKN1C mRNA (PMID 27188386)
- [Decitabine co-treated with trichostatin A] affects the expression of CDKN2A protein (PMID 17019711)
- [Decitabine co-treated with trichostatin A] affects the methylation of CDKN2A promoter (PMID 18069755)
- [[Decitabine co-treated with trichostatin A] affects the methylation of CDKN2A promoter] which affects the expression of CDKN2A mRNA (PMID 18813790, 18813790)
- Decitabine promotes the reaction [trichostatin A results in increased expression of CDKN2B mRNA] (PMID 18718068)
- [NOG protein co-treated with trichostatin A co-treated with dorsomorphin co-treated with 4-(5-benzo(1,3)dioxol-5-yl-4-pyridin-2-yl-1H-imidazol-2-yl)benzamide] results in increased expression of CDON mRNA (PMID 27188386)
- [NOG protein co-treated with trichostatin A co-treated with dorsomorphin co-treated with 4-(5-benzo(1,3)dioxol-5-yl-4-pyridin-2-yl-1H-imidazol-2-yl)benzamide] results in increased expression of CDS1 mRNA (PMID 27188386)
- trichostatin A promotes the reaction [Decitabine results in increased expression of CDX2 mRNA] (PMID 16990345)
- trichostatin A inhibits the reaction [Nickel affects the expression of CDX4 mRNA] (PMID 14575637)
- [NOG protein co-treated with trichostatin A co-treated with dorsomorphin co-treated with 4-(5-benzo(1,3)dioxol-5-yl-4-pyridin-2-yl-1H-imidazol-2-yl)benzamide] results in increased expression of CEBPB mRNA (PMID 27188386)
- trichostatin A inhibits the reaction [Lipopolysaccharides results in increased expression of CEBPB mRNA] (PMID 21911040)
- [NOG protein co-treated with trichostatin A co-treated with dorsomorphin co-treated with 4-(5-benzo(1,3)dioxol-5-yl-4-pyridin-2-yl-1H-imidazol-2-yl)benzamide] results in increased expression of CEBPD mRNA (PMID 27188386)
- [NOG protein co-treated with trichostatin A co-treated with dorsomorphin co-treated with 4-(5-benzo(1,3)dioxol-5-yl-4-pyridin-2-yl-1H-imidazol-2-yl)benzamide] results in decreased expression of CECR2 mRNA (PMID 27188386)
- [NOG protein co-treated with trichostatin A co-treated with dorsomorphin co-treated with 4-(5-benzo(1,3)dioxol-5-yl-4-pyridin-2-yl-1H-imidazol-2-yl)benzamide] results in increased expression of CELF2 mRNA (PMID 27188386)
- [NOG protein co-treated with trichostatin A co-treated with dorsomorphin co-treated with 4-(5-benzo(1,3)dioxol-5-yl-4-pyridin-2-yl-1H-imidazol-2-yl)benzamide] results in decreased expression of CELF5 mRNA (PMID 27188386)
- [NOG protein co-treated with trichostatin A co-treated with dorsomorphin co-treated with 4-(5-benzo(1,3)dioxol-5-yl-4-pyridin-2-yl-1H-imidazol-2-yl)benzamide] results in decreased expression of CEMIP2 mRNA (PMID 27188386)
- [NOG protein co-treated with trichostatin A co-treated with dorsomorphin co-treated with 4-(5-benzo(1,3)dioxol-5-yl-4-pyridin-2-yl-1H-imidazol-2-yl)benzamide] results in decreased expression of CENPH mRNA (PMID 27188386)
- [NOG protein co-treated with trichostatin A co-treated with dorsomorphin co-treated with 4-(5-benzo(1,3)dioxol-5-yl-4-pyridin-2-yl-1H-imidazol-2-yl)benzamide] results in decreased expression of CENPQ mRNA (PMID 27188386)
- [NOG protein co-treated with trichostatin A co-treated with dorsomorphin co-treated with 4-(5-benzo(1,3)dioxol-5-yl-4-pyridin-2-yl-1H-imidazol-2-yl)benzamide] results in decreased expression of CENPU mRNA (PMID 27188386)
- [NOG protein co-treated with trichostatin A co-treated with dorsomorphin co-treated with 4-(5-benzo(1,3)dioxol-5-yl-4-pyridin-2-yl-1H-imidazol-2-yl)benzamide] results in decreased expression of CENPV mRNA (PMID 27188386)
- [NOG protein co-treated with trichostatin A co-treated with dorsomorphin co-treated with 4-(5-benzo(1,3)dioxol-5-yl-4-pyridin-2-yl-1H-imidazol-2-yl)benzamide] results in decreased expression of CEP112 mRNA (PMID 27188386)
- [NOG protein co-treated with trichostatin A co-treated with dorsomorphin co-treated with 4-(5-benzo(1,3)dioxol-5-yl-4-pyridin-2-yl-1H-imidazol-2-yl)benzamide] results in increased expression of CEP126 mRNA (PMID 27188386)
- [NOG protein co-treated with trichostatin A co-treated with dorsomorphin co-treated with 4-(5-benzo(1,3)dioxol-5-yl-4-pyridin-2-yl-1H-imidazol-2-yl)benzamide] results in increased expression of CEP15 mRNA (PMID 27188386)
- [NOG protein co-treated with trichostatin A co-treated with dorsomorphin co-treated with 4-(5-benzo(1,3)dioxol-5-yl-4-pyridin-2-yl-1H-imidazol-2-yl)benzamide] results in decreased expression of CEP350 mRNA (PMID 27188386)
- [NOG protein co-treated with trichostatin A co-treated with dorsomorphin co-treated with 4-(5-benzo(1,3)dioxol-5-yl-4-pyridin-2-yl-1H-imidazol-2-yl)benzamide] results in decreased expression of CEP57 mRNA (PMID 27188386)
- [NOG protein co-treated with trichostatin A co-treated with dorsomorphin co-treated with 4-(5-benzo(1,3)dioxol-5-yl-4-pyridin-2-yl-1H-imidazol-2-yl)benzamide] results in decreased expression of CEP68 mRNA (PMID 27188386)
- [NOG protein co-treated with trichostatin A co-treated with dorsomorphin co-treated with 4-(5-benzo(1,3)dioxol-5-yl-4-pyridin-2-yl-1H-imidazol-2-yl)benzamide] results in decreased expression of CEP70 mRNA (PMID 27188386)
- [NOG protein co-treated with trichostatin A co-treated with dorsomorphin co-treated with 4-(5-benzo(1,3)dioxol-5-yl-4-pyridin-2-yl-1H-imidazol-2-yl)benzamide] results in increased expression of CEP85L mRNA (PMID 27188386)
- [NOG protein co-treated with trichostatin A co-treated with dorsomorphin co-treated with 4-(5-benzo(1,3)dioxol-5-yl-4-pyridin-2-yl-1H-imidazol-2-yl)benzamide] results in decreased expression of CEP89 mRNA (PMID 27188386)
- [NOG protein co-treated with trichostatin A co-treated with dorsomorphin co-treated with 4-(5-benzo(1,3)dioxol-5-yl-4-pyridin-2-yl-1H-imidazol-2-yl)benzamide] results in decreased expression of CERK mRNA (PMID 27188386)
- [NOG protein co-treated with trichostatin A co-treated with dorsomorphin co-treated with 4-(5-benzo(1,3)dioxol-5-yl-4-pyridin-2-yl-1H-imidazol-2-yl)benzamide] results in decreased expression of CFAP91 mRNA (PMID 27188386)
- [NOG protein co-treated with trichostatin A co-treated with dorsomorphin co-treated with 4-(5-benzo(1,3)dioxol-5-yl-4-pyridin-2-yl-1H-imidazol-2-yl)benzamide] results in decreased expression of CFL2 mRNA (PMID 27188386)
- [NOG protein co-treated with trichostatin A co-treated with dorsomorphin co-treated with 4-(5-benzo(1,3)dioxol-5-yl-4-pyridin-2-yl-1H-imidazol-2-yl)benzamide] results in increased expression of CGNL1 mRNA (PMID 27188386)
- [NOG protein co-treated with trichostatin A co-treated with dorsomorphin co-treated with 4-(5-benzo(1,3)dioxol-5-yl-4-pyridin-2-yl-1H-imidazol-2-yl)benzamide] results in decreased expression of CGRRF1 mRNA (PMID 27188386)
- [NOG protein co-treated with trichostatin A co-treated with dorsomorphin co-treated with 4-(5-benzo(1,3)dioxol-5-yl-4-pyridin-2-yl-1H-imidazol-2-yl)benzamide] results in increased expression of CHCHD4 mRNA (PMID 27188386)
- [NOG protein co-treated with trichostatin A co-treated with dorsomorphin co-treated with 4-(5-benzo(1,3)dioxol-5-yl-4-pyridin-2-yl-1H-imidazol-2-yl)benzamide] results in decreased expression of CHD2 mRNA (PMID 27188386)
- [NOG protein co-treated with trichostatin A co-treated with dorsomorphin co-treated with 4-(5-benzo(1,3)dioxol-5-yl-4-pyridin-2-yl-1H-imidazol-2-yl)benzamide] results in increased expression of CHL1 mRNA (PMID 27188386)
- trichostatin A inhibits the reaction [Nickel affects the expression of CHL1 mRNA] (PMID 14575637)
- [NOG protein co-treated with trichostatin A co-treated with dorsomorphin co-treated with 4-(5-benzo(1,3)dioxol-5-yl-4-pyridin-2-yl-1H-imidazol-2-yl)benzamide] results in increased expression of CHMP3 mRNA (PMID 27188386)
- [NOG protein co-treated with trichostatin A co-treated with dorsomorphin co-treated with 4-(5-benzo(1,3)dioxol-5-yl-4-pyridin-2-yl-1H-imidazol-2-yl)benzamide] results in increased expression of CHN2 mRNA (PMID 27188386)
- [NOG protein co-treated with trichostatin A co-treated with dorsomorphin co-treated with 4-(5-benzo(1,3)dioxol-5-yl-4-pyridin-2-yl-1H-imidazol-2-yl)benzamide] results in increased expression of CHPT1 mRNA (PMID 27188386)
- [NOG protein co-treated with trichostatin A co-treated with dorsomorphin co-treated with 4-(5-benzo(1,3)dioxol-5-yl-4-pyridin-2-yl-1H-imidazol-2-yl)benzamide] results in decreased expression of CHRDL1 mRNA (PMID 27188386)
- [NOG protein co-treated with trichostatin A co-treated with dorsomorphin co-treated with 4-(5-benzo(1,3)dioxol-5-yl-4-pyridin-2-yl-1H-imidazol-2-yl)benzamide] results in increased expression of CHRM3 mRNA (PMID 27188386)
- trichostatin A inhibits the reaction [Nickel affects the expression of CHRM4 mRNA] (PMID 14575637)
- [NOG protein co-treated with trichostatin A co-treated with dorsomorphin co-treated with 4-(5-benzo(1,3)dioxol-5-yl-4-pyridin-2-yl-1H-imidazol-2-yl)benzamide] results in decreased expression of CHRNA5 mRNA (PMID 27188386)
- [NOG protein co-treated with trichostatin A co-treated with dorsomorphin co-treated with 4-(5-benzo(1,3)dioxol-5-yl-4-pyridin-2-yl-1H-imidazol-2-yl)benzamide] results in increased expression of CHST15 mRNA (PMID 27188386)
- [NOG protein co-treated with trichostatin A co-treated with dorsomorphin co-treated with 4-(5-benzo(1,3)dioxol-5-yl-4-pyridin-2-yl-1H-imidazol-2-yl)benzamide] results in increased expression of CHSY1 mRNA (PMID 27188386)
- [NOG protein co-treated with trichostatin A co-treated with dorsomorphin co-treated with 4-(5-benzo(1,3)dioxol-5-yl-4-pyridin-2-yl-1H-imidazol-2-yl)benzamide] results in decreased expression of CKB mRNA (PMID 27188386)
- [NOG protein co-treated with trichostatin A co-treated with dorsomorphin co-treated with 4-(5-benzo(1,3)dioxol-5-yl-4-pyridin-2-yl-1H-imidazol-2-yl)benzamide] results in increased expression of CLASP2 mRNA (PMID 27188386)
- [NOG protein co-treated with trichostatin A co-treated with dorsomorphin co-treated with 4-(5-benzo(1,3)dioxol-5-yl-4-pyridin-2-yl-1H-imidazol-2-yl)benzamide] results in decreased expression of CLCN3 mRNA (PMID 27188386)
- [NOG protein co-treated with trichostatin A co-treated with dorsomorphin co-treated with 4-(5-benzo(1,3)dioxol-5-yl-4-pyridin-2-yl-1H-imidazol-2-yl)benzamide] results in increased expression of CLCN5 mRNA (PMID 27188386)
- [NOG protein co-treated with trichostatin A co-treated with dorsomorphin co-treated with 4-(5-benzo(1,3)dioxol-5-yl-4-pyridin-2-yl-1H-imidazol-2-yl)benzamide] results in increased expression of CLDN23 mRNA (PMID 27188386)
- [Decitabine co-treated with trichostatin A] inhibits the reaction [MBD2 protein binds to CLDN3 promoter] (PMID 17986852)
- [Decitabine co-treated with trichostatin A] promotes the reaction [SP1 protein binds to CLDN3 promoter] (PMID 17986852)
- [Decitabine co-treated with trichostatin A] promotes the reaction [SP3 protein binds to CLDN3 promoter] (PMID 17986852)
- trichostatin A inhibits the reaction [Nickel affects the expression of CLDN3 mRNA] (PMID 14575637)
- trichostatin A promotes the reaction [Decitabine results in increased expression of CLDN3 mRNA] (PMID 17986852)
- trichostatin A promotes the reaction [Decitabine results in increased expression of CLDN3 protein] (PMID 17986852)
- [NOG protein co-treated with trichostatin A co-treated with dorsomorphin co-treated with 4-(5-benzo(1,3)dioxol-5-yl-4-pyridin-2-yl-1H-imidazol-2-yl)benzamide] results in increased expression of CLDN4 mRNA (PMID 27188386)
- trichostatin A inhibits the reaction [Nickel affects the expression of CLDN5 mRNA] (PMID 14575637)
- [NOG protein co-treated with trichostatin A co-treated with dorsomorphin co-treated with 4-(5-benzo(1,3)dioxol-5-yl-4-pyridin-2-yl-1H-imidazol-2-yl)benzamide] results in increased expression of CLDN6 mRNA (PMID 27188386)
- [trichostatin A co-treated with Azacitidine] results in decreased methylation of CLDN6 promoter (PMID 18661270)
- [NOG protein co-treated with trichostatin A co-treated with dorsomorphin co-treated with 4-(5-benzo(1,3)dioxol-5-yl-4-pyridin-2-yl-1H-imidazol-2-yl)benzamide] results in increased expression of CLDN7 mRNA (PMID 27188386)
- [trichostatin A co-treated with Azacitidine] results in decreased methylation of CLDN9 promoter (PMID 18661270)
- [NOG protein co-treated with trichostatin A co-treated with dorsomorphin co-treated with 4-(5-benzo(1,3)dioxol-5-yl-4-pyridin-2-yl-1H-imidazol-2-yl)benzamide] results in increased expression of CLEC11A mRNA (PMID 27188386)
- [NOG protein co-treated with trichostatin A co-treated with dorsomorphin co-treated with 4-(5-benzo(1,3)dioxol-5-yl-4-pyridin-2-yl-1H-imidazol-2-yl)benzamide] results in decreased expression of CLGN mRNA (PMID 27188386)
- [NOG protein co-treated with trichostatin A co-treated with dorsomorphin co-treated with 4-(5-benzo(1,3)dioxol-5-yl-4-pyridin-2-yl-1H-imidazol-2-yl)benzamide] results in increased expression of CLIC6 mRNA (PMID 27188386)
- [NOG protein co-treated with trichostatin A co-treated with dorsomorphin co-treated with 4-(5-benzo(1,3)dioxol-5-yl-4-pyridin-2-yl-1H-imidazol-2-yl)benzamide] results in decreased expression of CLIP1 mRNA (PMID 27188386)
- [NOG protein co-treated with trichostatin A co-treated with dorsomorphin co-treated with 4-(5-benzo(1,3)dioxol-5-yl-4-pyridin-2-yl-1H-imidazol-2-yl)benzamide] results in decreased expression of CLIP3 mRNA (PMID 27188386)
- [NOG protein co-treated with trichostatin A co-treated with dorsomorphin co-treated with 4-(5-benzo(1,3)dioxol-5-yl-4-pyridin-2-yl-1H-imidazol-2-yl)benzamide] results in decreased expression of CLN5 mRNA (PMID 27188386)
- [NOG protein co-treated with trichostatin A co-treated with dorsomorphin co-treated with 4-(5-benzo(1,3)dioxol-5-yl-4-pyridin-2-yl-1H-imidazol-2-yl)benzamide] results in decreased expression of CLP1 mRNA (PMID 27188386)
- [NOG protein co-treated with trichostatin A co-treated with dorsomorphin co-treated with 4-(5-benzo(1,3)dioxol-5-yl-4-pyridin-2-yl-1H-imidazol-2-yl)benzamide] results in increased expression of CLSTN2 mRNA (PMID 27188386)
- [NOG protein co-treated with trichostatin A co-treated with dorsomorphin co-treated with 4-(5-benzo(1,3)dioxol-5-yl-4-pyridin-2-yl-1H-imidazol-2-yl)benzamide] results in decreased expression of CLTRN mRNA (PMID 27188386)
- trichostatin A inhibits the reaction [Nickel affects the expression of CLU mRNA] (PMID 14575637)
- [NOG protein co-treated with trichostatin A co-treated with dorsomorphin co-treated with 4-(5-benzo(1,3)dioxol-5-yl-4-pyridin-2-yl-1H-imidazol-2-yl)benzamide] results in increased expression of CMTM7 mRNA (PMID 27188386)
- [NOG protein co-treated with trichostatin A co-treated with dorsomorphin co-treated with 4-(5-benzo(1,3)dioxol-5-yl-4-pyridin-2-yl-1H-imidazol-2-yl)benzamide] results in decreased expression of CNKSR2 mRNA (PMID 27188386)
- [NOG protein co-treated with trichostatin A co-treated with dorsomorphin co-treated with 4-(5-benzo(1,3)dioxol-5-yl-4-pyridin-2-yl-1H-imidazol-2-yl)benzamide] results in increased expression of CNKSR3 mRNA (PMID 27188386)
- [NOG protein co-treated with trichostatin A co-treated with dorsomorphin co-treated with 4-(5-benzo(1,3)dioxol-5-yl-4-pyridin-2-yl-1H-imidazol-2-yl)benzamide] results in increased expression of CNMD mRNA (PMID 27188386)
- [NOG protein co-treated with trichostatin A co-treated with dorsomorphin co-treated with 4-(5-benzo(1,3)dioxol-5-yl-4-pyridin-2-yl-1H-imidazol-2-yl)benzamide] results in decreased expression of CNOT4 mRNA (PMID 27188386)
- [NOG protein co-treated with trichostatin A co-treated with dorsomorphin co-treated with 4-(5-benzo(1,3)dioxol-5-yl-4-pyridin-2-yl-1H-imidazol-2-yl)benzamide] results in increased expression of CNOT6L mRNA (PMID 27188386)
- [NOG protein co-treated with trichostatin A co-treated with dorsomorphin co-treated with 4-(5-benzo(1,3)dioxol-5-yl-4-pyridin-2-yl-1H-imidazol-2-yl)benzamide] results in increased expression of CNPY2 mRNA (PMID 27188386)
- [NOG protein co-treated with trichostatin A co-treated with dorsomorphin co-treated with 4-(5-benzo(1,3)dioxol-5-yl-4-pyridin-2-yl-1H-imidazol-2-yl)benzamide] results in increased expression of CNRIP1 mRNA (PMID 27188386)
- [NOG protein co-treated with trichostatin A co-treated with dorsomorphin co-treated with 4-(5-benzo(1,3)dioxol-5-yl-4-pyridin-2-yl-1H-imidazol-2-yl)benzamide] results in increased expression of CNTLN mRNA (PMID 27188386)
- [NOG protein co-treated with trichostatin A co-treated with dorsomorphin co-treated with 4-(5-benzo(1,3)dioxol-5-yl-4-pyridin-2-yl-1H-imidazol-2-yl)benzamide] results in decreased expression of CNTN2 mRNA (PMID 27188386)
- [NOG protein co-treated with trichostatin A co-treated with dorsomorphin co-treated with 4-(5-benzo(1,3)dioxol-5-yl-4-pyridin-2-yl-1H-imidazol-2-yl)benzamide] results in decreased expression of CNTNAP2 mRNA (PMID 27188386)
- [NOG protein co-treated with trichostatin A co-treated with dorsomorphin co-treated with 4-(5-benzo(1,3)dioxol-5-yl-4-pyridin-2-yl-1H-imidazol-2-yl)benzamide] results in decreased expression of CNTNAP3 mRNA (PMID 27188386)
- [NOG protein co-treated with trichostatin A co-treated with dorsomorphin co-treated with 4-(5-benzo(1,3)dioxol-5-yl-4-pyridin-2-yl-1H-imidazol-2-yl)benzamide] results in decreased expression of CNTRL mRNA (PMID 27188386)
- [NOG protein co-treated with trichostatin A co-treated with dorsomorphin co-treated with 4-(5-benzo(1,3)dioxol-5-yl-4-pyridin-2-yl-1H-imidazol-2-yl)benzamide] results in increased expression of COBL mRNA (PMID 27188386)
- [NOG protein co-treated with trichostatin A co-treated with dorsomorphin co-treated with 4-(5-benzo(1,3)dioxol-5-yl-4-pyridin-2-yl-1H-imidazol-2-yl)benzamide] results in increased expression of COBLL1 mRNA (PMID 27188386)
- [NOG protein co-treated with trichostatin A co-treated with dorsomorphin co-treated with 4-(5-benzo(1,3)dioxol-5-yl-4-pyridin-2-yl-1H-imidazol-2-yl)benzamide] results in decreased expression of COCH mRNA (PMID 27188386)
- [NOG protein co-treated with trichostatin A co-treated with dorsomorphin co-treated with 4-(5-benzo(1,3)dioxol-5-yl-4-pyridin-2-yl-1H-imidazol-2-yl)benzamide] results in increased expression of COL11A2 mRNA (PMID 27188386)
- [NOG protein co-treated with trichostatin A co-treated with dorsomorphin co-treated with 4-(5-benzo(1,3)dioxol-5-yl-4-pyridin-2-yl-1H-imidazol-2-yl)benzamide] results in increased expression of COL13A1 mRNA (PMID 27188386)
- [NOG protein co-treated with trichostatin A co-treated with dorsomorphin co-treated with 4-(5-benzo(1,3)dioxol-5-yl-4-pyridin-2-yl-1H-imidazol-2-yl)benzamide] results in increased expression of COL1A1 mRNA (PMID 27188386)
- [NOG protein co-treated with trichostatin A co-treated with dorsomorphin co-treated with 4-(5-benzo(1,3)dioxol-5-yl-4-pyridin-2-yl-1H-imidazol-2-yl)benzamide] results in increased expression of COL1A2 mRNA (PMID 27188386)
- [NOG protein co-treated with trichostatin A co-treated with dorsomorphin co-treated with 4-(5-benzo(1,3)dioxol-5-yl-4-pyridin-2-yl-1H-imidazol-2-yl)benzamide] results in increased expression of COL21A1 mRNA (PMID 27188386)
- [NOG protein co-treated with trichostatin A co-treated with dorsomorphin co-treated with 4-(5-benzo(1,3)dioxol-5-yl-4-pyridin-2-yl-1H-imidazol-2-yl)benzamide] results in increased expression of COL23A1 mRNA (PMID 27188386)
- [NOG protein co-treated with trichostatin A co-treated with dorsomorphin co-treated with 4-(5-benzo(1,3)dioxol-5-yl-4-pyridin-2-yl-1H-imidazol-2-yl)benzamide] results in increased expression of COL27A1 mRNA (PMID 27188386)
- [NOG protein co-treated with trichostatin A co-treated with dorsomorphin co-treated with 4-(5-benzo(1,3)dioxol-5-yl-4-pyridin-2-yl-1H-imidazol-2-yl)benzamide] results in increased expression of COL5A1 mRNA (PMID 27188386)
- [NOG protein co-treated with trichostatin A co-treated with dorsomorphin co-treated with 4-(5-benzo(1,3)dioxol-5-yl-4-pyridin-2-yl-1H-imidazol-2-yl)benzamide] results in increased expression of COL5A2 mRNA (PMID 27188386)
- [NOG protein co-treated with trichostatin A co-treated with dorsomorphin co-treated with 4-(5-benzo(1,3)dioxol-5-yl-4-pyridin-2-yl-1H-imidazol-2-yl)benzamide] results in increased expression of COL5A3 mRNA (PMID 27188386)
- [NOG protein co-treated with trichostatin A co-treated with dorsomorphin co-treated with 4-(5-benzo(1,3)dioxol-5-yl-4-pyridin-2-yl-1H-imidazol-2-yl)benzamide] results in increased expression of COL6A1 mRNA (PMID 27188386)
- [NOG protein co-treated with trichostatin A co-treated with dorsomorphin co-treated with 4-(5-benzo(1,3)dioxol-5-yl-4-pyridin-2-yl-1H-imidazol-2-yl)benzamide] results in increased expression of COL6A3 mRNA (PMID 27188386)
- [NOG protein co-treated with trichostatin A co-treated with dorsomorphin co-treated with 4-(5-benzo(1,3)dioxol-5-yl-4-pyridin-2-yl-1H-imidazol-2-yl)benzamide] results in increased expression of COLEC12 mRNA (PMID 27188386)
- trichostatin A inhibits the reaction [Estradiol results in decreased expression of COMT mRNA] (PMID 30684530)
- [NOG protein co-treated with trichostatin A co-treated with dorsomorphin co-treated with 4-(5-benzo(1,3)dioxol-5-yl-4-pyridin-2-yl-1H-imidazol-2-yl)benzamide] results in decreased expression of COPS8 mRNA (PMID 27188386)
- [NOG protein co-treated with trichostatin A co-treated with dorsomorphin co-treated with 4-(5-benzo(1,3)dioxol-5-yl-4-pyridin-2-yl-1H-imidazol-2-yl)benzamide] results in increased expression of CORO2A mRNA (PMID 27188386)
- [NOG protein co-treated with trichostatin A co-treated with dorsomorphin co-treated with 4-(5-benzo(1,3)dioxol-5-yl-4-pyridin-2-yl-1H-imidazol-2-yl)benzamide] results in decreased expression of CPAP mRNA (PMID 27188386)
- [NOG protein co-treated with trichostatin A co-treated with dorsomorphin co-treated with 4-(5-benzo(1,3)dioxol-5-yl-4-pyridin-2-yl-1H-imidazol-2-yl)benzamide] results in decreased expression of CPD mRNA (PMID 27188386)
- [NOG protein co-treated with trichostatin A co-treated with dorsomorphin co-treated with 4-(5-benzo(1,3)dioxol-5-yl-4-pyridin-2-yl-1H-imidazol-2-yl)benzamide] results in increased expression of CPE mRNA (PMID 27188386)
- [NOG protein co-treated with trichostatin A co-treated with dorsomorphin co-treated with 4-(5-benzo(1,3)dioxol-5-yl-4-pyridin-2-yl-1H-imidazol-2-yl)benzamide] results in increased expression of CPEB2 mRNA (PMID 27188386)
- [NOG protein co-treated with trichostatin A co-treated with dorsomorphin co-treated with 4-(5-benzo(1,3)dioxol-5-yl-4-pyridin-2-yl-1H-imidazol-2-yl)benzamide] results in increased expression of CPED1 mRNA (PMID 27188386)
- [NOG protein co-treated with trichostatin A co-treated with dorsomorphin co-treated with 4-(5-benzo(1,3)dioxol-5-yl-4-pyridin-2-yl-1H-imidazol-2-yl)benzamide] results in decreased expression of CPNE2 mRNA (PMID 27188386)
- [NOG protein co-treated with trichostatin A co-treated with dorsomorphin co-treated with 4-(5-benzo(1,3)dioxol-5-yl-4-pyridin-2-yl-1H-imidazol-2-yl)benzamide] results in decreased expression of CPNE3 mRNA (PMID 27188386)
- [NOG protein co-treated with trichostatin A co-treated with dorsomorphin co-treated with 4-(5-benzo(1,3)dioxol-5-yl-4-pyridin-2-yl-1H-imidazol-2-yl)benzamide] results in decreased expression of CPSF2 mRNA (PMID 27188386)
- [NOG protein co-treated with trichostatin A co-treated with dorsomorphin co-treated with 4-(5-benzo(1,3)dioxol-5-yl-4-pyridin-2-yl-1H-imidazol-2-yl)benzamide] results in decreased expression of CPT1C mRNA (PMID 27188386)
- [NOG protein co-treated with trichostatin A co-treated with dorsomorphin co-treated with 4-(5-benzo(1,3)dioxol-5-yl-4-pyridin-2-yl-1H-imidazol-2-yl)benzamide] results in increased expression of CPVL mRNA (PMID 27188386)
- [NOG protein co-treated with trichostatin A co-treated with dorsomorphin co-treated with 4-(5-benzo(1,3)dioxol-5-yl-4-pyridin-2-yl-1H-imidazol-2-yl)benzamide] results in increased expression of CPXM2 mRNA (PMID 27188386)
- [NOG protein co-treated with trichostatin A co-treated with dorsomorphin co-treated with 4-(5-benzo(1,3)dioxol-5-yl-4-pyridin-2-yl-1H-imidazol-2-yl)benzamide] results in increased expression of CR1L mRNA (PMID 27188386)
- [NOG protein co-treated with trichostatin A co-treated with dorsomorphin co-treated with 4-(5-benzo(1,3)dioxol-5-yl-4-pyridin-2-yl-1H-imidazol-2-yl)benzamide] results in increased expression of CRABP1 mRNA (PMID 27188386)
- [NOG protein co-treated with trichostatin A co-treated with dorsomorphin co-treated with 4-(5-benzo(1,3)dioxol-5-yl-4-pyridin-2-yl-1H-imidazol-2-yl)benzamide] results in increased expression of CRABP2 mRNA (PMID 27188386)
- [NOG protein co-treated with trichostatin A co-treated with dorsomorphin co-treated with 4-(5-benzo(1,3)dioxol-5-yl-4-pyridin-2-yl-1H-imidazol-2-yl)benzamide] results in increased expression of CREB3L2 mRNA (PMID 27188386)
- trichostatin A promotes the reaction [CREBBP protein binds to PDK4 promoter] (PMID 16757381)
- [NOG protein co-treated with trichostatin A co-treated with dorsomorphin co-treated with 4-(5-benzo(1,3)dioxol-5-yl-4-pyridin-2-yl-1H-imidazol-2-yl)benzamide] results in decreased expression of CREBZF mRNA (PMID 27188386)
- [NOG protein co-treated with trichostatin A co-treated with dorsomorphin co-treated with 4-(5-benzo(1,3)dioxol-5-yl-4-pyridin-2-yl-1H-imidazol-2-yl)benzamide] results in decreased expression of CREM mRNA (PMID 27188386)
- trichostatin A inhibits the reaction [Nickel affects the expression of CREM mRNA] (PMID 14575637)
- [NOG protein co-treated with trichostatin A co-treated with dorsomorphin co-treated with 4-(5-benzo(1,3)dioxol-5-yl-4-pyridin-2-yl-1H-imidazol-2-yl)benzamide] results in increased expression of CRIM1 mRNA (PMID 27188386)
- [NOG protein co-treated with trichostatin A co-treated with dorsomorphin co-treated with 4-(5-benzo(1,3)dioxol-5-yl-4-pyridin-2-yl-1H-imidazol-2-yl)benzamide] results in increased expression of CRIP1 mRNA (PMID 27188386)
- [NOG protein co-treated with trichostatin A co-treated with dorsomorphin co-treated with 4-(5-benzo(1,3)dioxol-5-yl-4-pyridin-2-yl-1H-imidazol-2-yl)benzamide] results in increased expression of CRISPLD1 mRNA (PMID 27188386)
- trichostatin A inhibits the reaction [Nickel affects the expression of CRKL mRNA] (PMID 14575637)
- [NOG protein co-treated with trichostatin A co-treated with dorsomorphin co-treated with 4-(5-benzo(1,3)dioxol-5-yl-4-pyridin-2-yl-1H-imidazol-2-yl)benzamide] results in decreased expression of CROT mRNA (PMID 27188386)
- [NOG protein co-treated with trichostatin A co-treated with dorsomorphin co-treated with 4-(5-benzo(1,3)dioxol-5-yl-4-pyridin-2-yl-1H-imidazol-2-yl)benzamide] results in increased expression of CRTAP mRNA (PMID 27188386)
- [trichostatin A co-treated with Dexamethasone] inhibits the reaction [IL1B protein promotes the reaction [H4C16 protein modified form binds to CSF2 promoter]] (PMID 12070353)
- trichostatin A inhibits the reaction [Dexamethasone inhibits the reaction [IL1B protein results in increased secretion of CSF2 protein]] (PMID 12070353)
